Text mining of the figure suggests these Homo sapiens genes: NDUFC1, HSD17B10, MTOR

Caption: Cytoscape plugin was used to analyse within C57Bl/6 up-regulated genes, genes interaction within the same pathway and across different pathways. Orphan nodes were removed from the network to highlight the direct interactions between different genes.
Paper: Comparative analysis of resistant and susceptible macrophage gene expression response to Leishmania major parasite. Imen Rabhi, et al. BMC Genomics. 2013;14:723-723. PMC4007596, Figure 3
Pathway figure: Cytoscape plugin was used to analyse within C57Bl/6 up-regulated genes, genes interaction within the same pathway and across different pathways
